Pancreatic intraepithelial neoplasias
Organism: Homo sapiens
Source: UniProt tissue, tissue

Members (2):
S100P, S100PBP